FOXP3 (forkhead box P3)
Signalling relations curated in SPIKE. Organism: Homo sapiens.

Upstream: MIR31 inhibits (-) FOXP3. Luciferase activity assay [Rouas 2009, PMID 19408243]
Interacts with: FOXP1 [PMID 17586580]